NAD-dependent deacetylase sirtuin-7 (gene SIRT7, UniProt Q0P595, BMDBP00831)

Organism: Bos taurus
Type: enzyme
EC: 2.3.1.286, 2.3.1.-
General function: Transcription
Specific function: Probable NAD-dependent deacetylase

Associated metabolites:
Niacinamide